Regulated operon: hemEHY
Species: Bacillus subtilis 168
Database: DBTBS 4.1

Genes
Genes Synonyms Direction Genome position Function COG ID
hemE
+ 1086117..1087178 COG0407H
hemH hemF + 1087250..1088182 COG0276H
hemY hemG + 1088197..1089609 COG1232H

Operon evidence: Northern blotting (3.7 kb transcript)
Reference: Hansson M & Hederstedt L (1992)

Promoters

No Data

Terminator

Terminator sequence Absolute position Position from stop codon Free energy [kcal/mol] Downstream of
TAAAACCTCCGCTTTATCGCGGAGGTTTTTTTGATGTGCA
     >>>>>>>      <<<<<<<
1089612..1089631
3..22
-15.0
hemY
